Illustration of MEHHs’ phenolic acids mitigating the inflammatory response by modulating various pathways
Research Progress on the Mechanism for Improving Glucose and Lipid Metabolism Disorders Using Phenolic Acid Components from Medicinal and Edible Homologous Plants. Miao Sun, et al. Molecules. 2024 Oct;29(20). PMC11510019, F5

Illustration of MEHHs’ phenolic acids mitigating the inflammatory response by modulating various pathways. The arrow (→) indicates enhancement, while the barred line (┤) signifies inhibition. Disruptions in glycolipid metabolism can result in the accumulation of advanced glycation end products (AGEs) and free fatty acids, which may bind directly to cellular receptors and activate inflammatory signaling cascades. In conditions of insulin resistance, insulin signaling is compromised; however, insulin levels remain elevated, promoting hyperinsulinemia, which can further stimulate the production and release of inflammatory mediators. MEHHs’ phenolic acids counteract inflammatory responses and improve glucose and lipid metabolism disorders by inhibiting signaling pathways such as TLRs, NF-κB, NLRP3, and MAPK

Text mining of the figure suggests these Homo sapiens genes: CGA, MYD88, TXNIP, NLRP3, KEAP1, TNF, ICAM1, VCAM1
